# SCAND1
Organism: Homo sapiens
Identifier: P57086
Protein name: SCAN domain-containing protein 1

Regulation collected from pathway and interaction resources:
- Binding partners, no direction known: GORASP2 [HuRI, IntAct; PMID 25416956, 32296183]; PGBD1 [HINT, HuRI, IntAct; PMID 25910212, 33961781, 25416956, 31515488, 32296183]; ZKSCAN4 [HINT, HuRI, IntAct; PMID 33961781, 25416956, 32296183]; ZKSCAN7 [HPRD, HuRI, IntAct, SPIKE; PMID 16189514, 25416956]; ZNF165 [HPRD, HuRI, IntAct, SPIKE; PMID 16189514, 32296183]; ZNF174 [HINT, HuRI; PMID 33961781]; ZNF202 [HINT, HPRD, IntAct; PMID 33961781, 10747874, 12444922, 20211142]; ZNF213 [HINT, HuRI, IntAct; PMID 33961781, 32296183]; ZNF24 [HINT, HPRD, HuRI, IntAct, SPIKE; PMID 33961781, 16189514, 32296183]; ZNF263 [HINT, HPRD, HuRI, IntAct, SPIKE; PMID 33961781, 16189514, 32296183]; ZNF394 [HINT, HuRI, IntAct; PMID 33961781, 32296183]; ZNF396 [HINT, HuRI, IntAct; PMID 33961781, 32296183]; ZNF397 [HINT, HuRI, IntAct, Lit-BM-17; PMID 33961781, 20211142, 32296183, 26186194]; ZNF449 [HuRI, IntAct; PMID 25416956, 32296183]; ZNF496 [HINT, HuRI, IntAct; PMID 31403225, 32296183]; ZSCAN18 [HINT, HuRI, IntAct; PMID 33961781, 32296183]; ZSCAN20 [HINT, HPRD, SPIKE; PMID 33961781, 16189514]; ZSCAN21 [HINT, HPRD; PMID 16540086, 33961781]; ZSCAN22 [HINT, HuRI, IntAct; PMID 33961781, 28514442, 32296183]; ZSCAN23 [HINT, HuRI, IntAct; PMID 33961781, 32296183]; ZSCAN32 [HINT, HPRD, IntAct, SPIKE; PMID 33961781, 16189514, 20211142]

Intercellular roles and location: intracellular